MNXR152219: murein lytic transglycosylase (murein3p3p) (periplasm)

Reaction: peptidoglycan dimer with tripeptide stems (meso-diaminopimelate containing) (MNXM151683) = 2 N-Acetyl-D-glucosamine(anhydrous)N-Acetylmuramyl-tripeptide (MNXM63489)
Not balanced or not checked.

The same reaction in each source database:
- ModelSEED rxn08939 (murein lytic transglycosylase (murein3p3p) (periplasm); MLTGY3pp; murein lytic transglycosylase (murein3p3p)): two linked disacharide tripeptide murein units (uncrosslinked, middle of chain) = 2 N-Acetyl-D-glucosamine(anhydrous)N-Acetylmuramyl-tripeptide
